Reaction: aldehydo-D-ribose 5-phosphate (MNXM1363911) + H(+) (MNXM1) + nicotinamide (MNXM216) = beta-nicotinamide D-ribonucleotide (MNXM355) + H2O (WATER)
Mass and charge balanced.

The same reaction in each source database:
- SABIO-RK: H2O + Nicotinamide nucleotide = D-Ribose 5-phosphate + Nicotinamide

Names: NMN nucleosidase
EC numbers: 3.2.2.14 (NMN nucleosidase)
Source identifiers: SABIO-RK 1487
MetaNetX MNXR145786
